Causal activity model. Organism: Saccharomyces cerevisiae S288C.

1. activity of SDD2 [mutant phenotype: PMID 19469552]
   is causally upstream of or within step 2 (apoptotic process) [mutant phenotype: PMID 19469552]

2. apoptotic process
   part of: cellular response to oxidative stress [PMID 19469552]

Gene products: SDD2

Model: enabled by SDD2 Scer